EC 5.1.3.19: chondroitin-glucuronate 5-epimerase (BRENDA)
Reaction: chondroitin D-glucuronate = dermatan L-iduronate
Class: Isomerases > Racemases and epimerases > Acting on carbohydrates and derivatives
Synonyms: Polyglucuronate 5-epimerase, Dermatan-sulfate 5-epimerase, Epimerase, chondroitin glucuronate 5-, Chondroitin D-glucuronosyl 5-epimerase, chondroitin-glucuronate C5-epimerase, DS-epi2, DS-epi1, dermatan sulfate epimerase, dermatan sulfate epimerase 1, DS-epimerase 1, DS epimerase 1, dermatan sulfate epimerase 2, DS epimerase 2, DSE, SART2, DSEL, dermatan sulfate epimerase like, dsela, dermatan sulfate epimerase-like a, dselb, dermatan sulfate epimerase-like b, dermatan sulfate epimerase-2
BRENDA pathways: sulfated glycosaminoglycan metabolism
KEGG pathways: Glycosaminoglycan biosynthesis - chondroitin sulfate / dermatan sulfate
MetaCyc pathways: dermatan sulfate biosynthesis

Campbell, P.; Feingold, D.S.; Jensen, J.W.; Malmström, A.; Roden, L. New assay for uronosyl 5-epimerase (1983), Anal. Biochem., 131, 146-152.
Organisms: Homo sapiens
Substrates and products: Chondroitin D-glucuronate -> Dermatan L-iduronate
Source tissue: fibroblast (skin)
Application: analysis (assay procedure for chondroitin-glucuronate 5-epimerase which is based on the use of a two-phase system for liquid scintillation. 3H2O formed during the reaction, is extracted into an organic phase containing fluorine and isoamyl alcohol, while unreacted pol)

Malmström, A. Biosynthesis of dermatan sulfate. II. Substrate specificity of the C-5 uronosyl epimerase (1984), J. Biol. Chem., 259, 161-165.
Organisms: Homo sapiens
Reaction and mechanism: Chondroitin D-glucuronate = dermatan L-iduronate (after inversion, a hydrogen from the medium is reinserted into the uronosyl residue)
Natural substrates and products: dermatan sulfate and chondroitin sulfate are inactive as substrates, which indicates that epimerization takes place before sulfation; epimerization of D-glucuronosyl residues to L-iduronosyl during biosynthesis of dermatan sulfate
Substrates and products: Chondroitin D-glucuronate -> Dermatan L-iduronate; Chondroitin D-glucuronosyl residues -> Chondroitin L-iduronosyl residues; D-glucuronosyl residues -> L-iduronosyl residues; Dermatan D-glucuronosyl residues -> Dermatan L-iduronosyl residues
KM: 0.37 mM for D-glucuronosyl residues
Localisation: microsome
Source tissue: fibroblast (skin); fibroblast (embryonic)
pH optimum: 6.5

Malmström, A.; Aberg, L. Biosynthesis of dermatan sulphate. Assay and properties of the uronosyl C-5 epimerase (1982), Biochem. J., 201, 489-493.
Organisms: Homo sapiens
Substrates and products: Chondroitin D-glucuronate -> Dermatan L-iduronate; Chondroitin D-glucuronosyl residues -> Chondroitin L-iduronosyl residues
Metals and ions: Mn2+ (divalent cation required. Mn2+ is most efficient)
KM: 0.12 mM for chondroitin D-glucuronosyl residue
Localisation: microsome
Source tissue: fibroblast (skin)
pH optimum: 5.6

Malmström, A.; Frasson, L.A.; Höök, M.; Lindahl, U. Biosynthesis of dermatan sulfate. I. Formation of L-iduronic acid residues (1975), J. Biol. Chem., 250, 3419-3425.
Organisms: Homo sapiens
Substrates and products: Chondroitin D-glucuronate -> Dermatan L-iduronate (C5-inversion of D-glucuronic acid to L-iduronic acid occurs on the polymer level. This transformation is greatly promoted by 4-sulfation of neighboring N-acetylgalactosamine moieties)
Source tissue: fibroblast (skin)

Cöster, L.; Hernnäs, J.; Malmström, A. Biosynthesis of dermatan sulphate proteoglycans. The effect of beta-D-xyloside addition on the polymer-modification process in fibroblast cultures (1991), Biochem. J., 276, 533-539.
Organisms: Homo sapiens
Substrates and products: Chondroitin D-glucuronate -> Dermatan L-iduronate
Activators (+): Small proteoglycan core proteins (may have a role as a modulator of the activity of these enzyme)
Source tissue: fibroblast (skin); fibroblast (30-50% decreased activity in fibroblasts treated with high xyloside concentrations)

Hannesson, H.H.; Hagner-McWhirter, A.; Tiedemann, K.; Lindahl, U.; Malmström, A. Biosynthesis of dermatan sulphate. Defructosylated Escherichia coli K4 capsular polysaccharide as a substrate for the D-glucuronyl C-5 epimerase, and an indication of a two-base reaction mechanism (1996), Biochem. J., 313, 589-596.
Organisms: Homo sapiens
Reaction and mechanism: Chondroitin D-glucuronate = dermatan L-iduronate (two-base reaction mechanism, involving a monoprotic L-iso-specific base and a polyprotic D-gluco-specific base)
Natural substrates and products: most of the L-iduronic acid residues generated by the enzyme occur singly, although some formation of two or three consecutive L-iduronic acid residue containing disaccharide units is observed; epimerization of D-glucuronosyl residues to L-iduronosyl during biosynthesis of dermatan sulfate
Substrates and products: Chondroitin D-glucuronate -> Dermatan L-iduronate (capsular polysaccharide from Escherichia coli K4 consists of a chondroitin backbone to which beta-fructofuranose units are linked to C-3 of the D-glucuronic acid residues. Removal of the fructose units by mild acid hydrolysis provides a substrate for the chondroitin-glucuronate 5-epimerase); D-glucuronosyl residues -> L-iduronosyl residues
KM: 0.067 mM for D-glucuronosyl residues
Source tissue: fibroblast (skin); fibroblast (embryonic)

Tiedemann, K.; Olander, B.; Eklund, E.; Todorova, L.; Bengtsson, M.; Maccarana, M.; Westergren-Thorsson, G.; Malmstroem, A. Regulation of the chondroitin/dermatan fine structure by transforming growth factor-b1 through effects on polymer-modifying enzymes (2005), Glycobiology, 15, 1277-1285.
Organisms: Homo sapiens
Substrates and products: Chondroitin D-glucuronate -> Dermatan L-iduronate
Source tissue: HFL-1 cell; lung fibroblast (fetal. Enzyme activity is reduced 25% in TGF-beta1 treated cells and 50% in fibroblasts treated with a combination of TGF-beta, epidermal growth factor and platelet-derived growth factor)

Maccarana, M.; Olander, B.; Malmstroem, J.; Tiedemann, K.; Aebersold, R.; Lindahl, U.; Li, J.P.; Malmstroem, A. Biosynthesis of dermatan sulfate: chondroitin-glucuronate C5-epimerase is identical to SART2 (2006), J. Biol. Chem., 281, 11560-11568.
Organisms: Bos taurus
Natural substrates and products: D-glucuronic acid -> L-iduronic acid
Localisation: microsome
Source tissue: spleen
Molecular weight: 89000 Da (mass spectrometry analysis, SDS-PAGE)
Purification: 43000-fold from bovine spleen microsomes
Names used: chondroitin-glucuronate C5-epimerase

Pacheco, B.; Maccarana, M.; Goodlett, D.R.; Malmstroem, A.; Malmstroem, L. Identification of the active site of DS-epimerase 1 and requirement of N-glycosylation for enzyme function (2009), J. Biol. Chem., 284, 1741-1747.
Organisms: Homo sapiens
Protein: DSE (Q9UL01)
Reaction and mechanism: Chondroitin D-glucuronate = dermatan L-iduronate (His-450 functions as a general base abstracting the C5 proton from glucuronic acid. Subsequent cleavage of the glycosidic linkage by Tyr-261 generates a 4,5-unsaturated hexuronic intermediate, which is protonated at the C5 carbon by His-205 from the side of the sugar plane opposite to the side of previous proton abstraction. Concomitant recreation of the glycosidic linkage ends the reaction, generating iduronic acid, proposed molecular mechanism of epimerization, overview)
Substrates and products: D-glucuronate -> L-iduronate; identification of the catalytic site, and of three putative catalytic residues in DS-epimerase 1, His205, Tyr261, and His450, by tertiary structure modeling and amino acid conservation to heparinase II
KM: 0.0049 mM for D-glucuronate (pH 5.5, 37°C, recombinant mutant N648S); 0.014 mM for D-glucuronate (pH 5.5, 37°C, recombinant mutant N336S); 0.016 mM for D-glucuronate (pH 5.5, 37°C, recombinant mutant N183S); 0.016 mM for D-glucuronate (pH 5.5, 37°C, recombinant mutant N642S); 0.024 mM for D-glucuronate (ph 5.5, 37°C, recombinant wild-type enzyme)
Post-translational modification: glycoprotein (proper N-glycosylation of DS-epimerase 1 is required for enzyme activity)
Variants: H205A (site-directed mutagenesis of the catalytic site residue, the mutant shows complete loss of epimerase activity); H450A (site-directed mutagenesis of the catalytic site residue, the mutant shows complete loss of epimerase activity); N183S (site-directed mutagenesis of an N-glycosylation site in DS-epi1 altering reaction kinetics); N336S (site-directed mutagenesis of an N-glycosylation site in DS-epi1 altering reaction kinetics and reducing the activity 13fold); N642S (site-directed mutagenesis of an N-glycosylation site in DS-epi1 altering reaction kinetics); N648S (site-directed mutagenesis of an N-glycosylation site in DS-epi1 altering reaction kinetics and reducing the activity 43fold); Y261A (site-directed mutagenesis of the catalytic site residue, the mutant shows complete loss of epimerase activity)
pH optimum: 5.5 (assay at)
Temperature optimum: 37 °C (assay at)
Cloning: expression of wild-type and mutant enzymes in HEK-293 cells
Names used: DS-epimerase 1

Pacheco, B.; Malmstroem, A.; Maccarana, M. Two dermatan sulfate epimerases form iduronic acid domains in dermatan sulfate (2009), J. Biol. Chem., 284, 9788-9795.
Organisms: Homo sapiens
Natural substrates and products: D-glucuronate -> L-iduronate (in dermatan sulfate, iduronic acid residues are either clustered together in blocks or alternating with glucuronic acid, forming hybrid structures)
Substrates and products: D-glucuronate -> L-iduronate (DS-epi2 has epimerase activity, which involves conversion of D-glucuronic acid to L-iduronic acid, EC 5.1.3.19, but no O-sulfotransferase activity, ovcerview)
Metals and ions: Mn2+
Function: malfunction (DS-epi2 is genetically linked to bipolar disorder, which suggests that the dermatan sulfate domains generated by a defective enzyme may be involved in the etiology of the disease); physiological function (DS-epi2 and DS-epi1 are both involved in the biosynthesis of the iduronic acid blocks in fibroblasts and that DS-epi2 can also synthesize the hybrid structures)
Localisation: microsome
Source tissue: HFL-1 cell; lung fibroblast
Variants: siRNA gene silencing of DS-epi2 and DS-epi1 in lung HFL-1 fibroblasts
Subunits: domain structures of DS-epi1 and DS-epi2, overview
pH optimum: 6.8-7.5 (assay at)
Temperature optimum: 37 °C (assay at)
Cloning: cloning and genomic structures of DS-epi1 and DS-epi2, transient functional overexpression of myc/His-tagged DS-epi1 and FLAG-tagged DS-epi2 in HEK-293 cell microsomes
Purification: recombinant myc/His-tagged DS-epi1 and FLAG-tagged DS-epi2 partially in HEK-293 cell microsomes
Names used: dermatan sulfate epimerase; DS-epi1; DS-epi2

Maccarana, M.; Kalamajski, S.; Kongsgaard, M.; Magnusson, S.P.; Oldberg, A.; Malmstroem, A. Dermatan sulfate epimerase 1-deficient mice have reduced content and changed distribution of iduronic acids in dermatan sulfate and an altered collagen structure in skin (2009), Mol. Cell. Biol., 29, 5517-5528.
Organisms: Mus musculus
Natural substrates and products: D-glucuronate -> L-iduronate
Function: malfunction (DS-epi1 deficiency alters skin morphology, collagen fibril ultrastructure, and skin tensile strength, phenotype, overview)
Expression: generation of DS-epi1-null mice, the mutant mice show alterations in the chondroitin/dermatan polysaccharide chains. The numbers of long blocks of adjacent iduronic acids are greatly decreased in skin decorin and biglycan chondroitin/dermatan sulfate, along with a parallel decrease in iduronic-2-O-sulfated-galactosamine-4-O-sulfated structures. Both iduronic acid blocks and iduronic acids surrounded by glucuronic acids are also decreased in versican-derived chains. DS-epi1-deficient mice are smaller than their wild-type littermates but otherwise have no gross macroscopic alterations, DS-epi1-null fibrils have a larger diameter than the wild-type fibrils, phenotypes, overview
Source tissue: brain; kidney; lung; expression levels of wild-type, heterozygous and homozygous enzyme mutants, overview; skin; spleen
pH optimum: 5.5 (assay at)
Temperature optimum: 37 °C (assay at)
Names used: dermatan sulfate epimerase 1; DS-epi1; DS-epi2

Akatsu, C.; Mizumoto, S.; Kaneiwa, T.; Maccarana, M.; Malmstroem, A.; Yamada, S.; Sugahara, K. Dermatan sulfate epimerase 2 is the predominant isozyme in the formation of the chondroitin sulfate/dermatan sulfate hybrid structure in postnatal developing mouse brain (2011), Glycobiology, 21, 565-574.
Organisms: Mus musculus
Protein: Dsel (Q0VBN2), Dse (Q8BLI4) (Dsel (Q0VBN2): isoform DS-epi2 (Dse-like); Dse (Q8BLI4): isoform DS-epi1 (Dse))
Natural substrates and products: D-glucuronate -> L-iduronate
Function: physiological function (isoform DS-epi2 plays key roles in the epimerization of chondroitin sulfate and dermatan sulfate during its biosynthesis. The L-iduronate-containing structures in the developing brain are mainly produced by the actions of isoform DS-epi2 and play crucial roles in postnatal development)
Source tissue: brain; brain (isoform DS-epi2 is mostly expressed in the brain during postnatal development); cerebellum; cerebrum; hippocampus; medulla oblongata; midbrain; olfactory bulb; pons
Names used: dermatan sulfate epimerase 1; dermatan sulfate epimerase 2; DS epimerase 1; DS epimerase 2; DS-epi1 (isoform); DS-epi2 (isoform)

Mueller, T.; Mizumoto, S.; Suresh, I.; Komatsu, Y.; Vodopiutz, J.; Dundar, M.; Straub, V.; Lingenhel, A.; Melmer, A.; Lechner, S.; Zschocke, J.; Sugahara, K.; Janecke, A.R. Loss of dermatan sulfate epimerase (DSE) function results in musculocontractural Ehlers-Danlos syndrome (2013), Hum. Mol. Genet., 22, 3761-3772.
Organisms: Homo sapiens
Protein: DSEL (Q8IZU8), DSE (Q9UL01)
Natural substrates and products: Chondroitin D-glucuronate -> Dermatan L-iduronate
Function: malfunction (a naturally occuring homozygous DSE mutation c.803C>T, pS268L, causes musculocontractural type of Ehlers-Danlos syndrome, MCEDS. The mutant enzymes shows a loss of activity towards partially desulfated dermatan sulfate, patient-derived fibroblasts also show a significant reduction in epimerase activity. Dermatan sulfate disaccharides are reduced, while chondroitin sulfate disaccharides are increased in cultured fibroblasts. Stable transfection of patient fibroblasts with a DSE expression vector increases the amount of secreted dermatan sulfate disaccharides); metabolism (the enzyme catalyzes a step in dermatan sulfate and chondroitin sulfate biosynthesis, pathway overview); metabolism (the enzyme catalyzes a step in dermatan sulfate and chondroitin sulfte biosynthesis, pathway overview); physiological function (the enzyme is important in human development and extracellular matrix maintenance)
Source tissue: fibroblast
Variants: S268L (a naturally occuring homozygous DSE mutation c.803C>T in a patient with musculocontractural type of Ehlers-Danlos syndrome, MCEDS. The mutant enzymes shows a loss of activity towards partially desulfated dermatan sulfate, patient-derived fibroblasts also show a significant reduction in epimerase activity)
Cloning: gene DSE, transient expression of wild-type and mutant enzymes in COS-7 cells
Names used: chondroitin-glucuronate C5-epimerase; dermatan sulfate epimerase; dermatan sulfate epimerase like; DS-epi1; DS-epi2; DSE; DSEL; SART2

Tykesson, E.; Mao, Y.; Maccarana, M.; Pu, Y.; Gao, J.; Lin, C.; Zaia, J.; Westergren-Thorsson, G.; Ellervik, U.; Malmstroem, L.; Malmstroem, A. Deciphering the mode of action of the processive polysaccharide modifying enzyme dermatan sulfate epimerase 1 by hydrogen-deuterium exchange mass spectrometry (2016), Chem. Sci., 7, 1447-1456 .
Organisms: Homo sapiens
Reaction and mechanism: Chondroitin D-glucuronate = dermatan L-iduronate (processive reducing to non-reducing end mode of action of DS-epi1, in silico modeling of site-specific information)
Natural substrates and products: Chondroitin D-glucuronate <=> Dermatan L-iduronate
Substrates and products: tandem mass spectrometry analysis, based on fragment analysis of reducing-end labeled GAG oligosaccharides, of heterogeneous epimerase products, DS-epi1-catalyzed incorporation of deuterium into the oligosaccharide substrates causes a discernible shift of the isotopic pattern in the mass spectra, and generation of site-specific modification information by acid-catalyzed glycan sequencing (PRAGS). Optimal substrate binding requires an octasaccharide or longer
Metals and ions: Mn2+ (required)
Function: polysaccharide processivity opens up the possibility for an efficient formation of long stretches of IdoA, which have been shown to be of major importance for CS/DS regulatory effect on collagen fibrillization
Post-translational modification: glycoprotein (predicted N-glycans in DS-epi1 that are necessary for optimal enzymatic activity)
pH optimum: 5.5 (assay at)
Temperature optimum: 37 °C (assay at)
Cloning: functional recombinant enzyme expression in HEK-293 cells, all predicted N-glycans in DS-epi1 are present when the protein is expressed in the cells
Names used: dermatan sulfate epimerase 1; DS-epi1; DSE

Habicher, J.; Haitina, T.; Eriksson, I.; Holmborn, K.; Dierker, T.; Ahlberg, P.E.; Ledin, J. Chondroitin / dermatan sulfate modification enzymes in zebrafish development (2015), PLoS ONE, 10, e0121957 .
Organisms: Danio rerio
Protein: dsela (B8A5U5), dse (Q5RGL8)
Natural substrates and products: Chondroitin D-glucuronate <=> Dermatan L-iduronate
Function: evolution (conversion of GlcA residues into the stereoisomer IdoA is mediated by two dermatan sulfate epimerases, DSE (DS-epi1) and DSEL (DS-epi2)); metabolism (the enzyme is involved in the chondroitin/dermatan sulfate biosynthesis, overview); physiological function (conversion of GlcA residues into the stereoisomer IdoA is mediated by two dermatan sulfate epimerases, DSE (DS-epi1) and DSEL (DS-epi2), modification reactions in chondroitin/dermatan sulfate biosynthesis, overview)
Source tissue: embryo; larva
Cloning: gene dse, DNA and amino acid sequence determination and analysis, sequence comparisons and phylogenetic analysis; gene dsela, DNA and amino acid sequence determination and analysis, sequence comparisons and phylogenetic analysis; gene dselb, DNA and amino acid sequence determination and analysis, sequence comparisons and phylogenetic analysis
Names used: dermatan sulfate epimerase; dermatan sulfate epimerase-like a; dermatan sulfate epimerase-like b; DS-epi1; DS-epi2; DSE; DSEL; dsela; dselb

Gouignard, N.; Schoen, T.; Holmgren, C.; Strate, I.; Tasoez, E.; Wetzel, F.; Maccarana, M.; Pera, E. Gene expression of the two developmentally regulated dermatan sulfate epimerases in the Xenopus embryo (2018), PLoS ONE, 13, e0191751 .
Organisms: Xenopus laevis
Protein: dsel.L (A0A166W7U1), dse (B1H189)
Natural substrates and products: Chondroitin D-glucuronate <=> Dermatan L-iduronate
Function: enzyme Dsel harbors a C-terminal sulfotransferase-like domain; physiological function (the enzyme converts chondroitin sulfate (CS) to a CS/dermatan sulfate (DS) hybrid chain, which is structurally and conformationally richer than CS, favouring interaction with matrix proteins and growth factors); physiological function (the enzyme converts chondroitin sulfate (CS) to a CS/dermatan sulfate (DS) hybrid chain, which is structurally and conformationally richer than CS, favouring interaction with matrix proteins and growth factors. Xenopus Dse is essential for the migration of neural crest cells by allowing cell surface CS/DS proteoglycans to adhere to fibronectin)
Localisation: membrane (two transmembrane segments)
Source tissue: adenohypophysis (fetal); brain (fetal); dermatome (fetal); dorsal endoderm (fetal); embryo (enzyme Dse is maternally expressed and exhibits partially overlapping activity with enzyme Dsel in the eyes, brain, trigeminal ganglia, neural crest, adenohypophysis, sclerotome, and dorsal endoderm. Dse is specifically expressed in the epidermis, anterior surface ectoderm, spinal nerves, notochord and dermatome, quantitative enzyme real-time PCR expression analysis of different development al stages of the embryo, overview); embryo (enzyme Dsel is maternally expressed and exhibits partially overlapping activity with enzyme Dse in the eyes, brain, trigeminal ganglia, neural crest, adenohypophysis, sclerotome, and dorsal endoderm. Dsel mRNA alone is transcribed in the spinal cord, epibranchial ganglia, prechordal mesendoderm, and myotome, quantitative enzyme real-time PCR expression analysis of different development al stages of the embryo, overview); epibranchial ganglion (fetal); epidermis (fetal); eye (fetal); myotome (fetal); neural crest (fetal); notochord (fetal); prechordal mesendoderm (fetal); sclerotome (fetal); spinal cord (fetal); spinal nerve (fetal); surface ectoderm (fetal); trigeminal ganglion (fetal)
Cloning: gene dse, located on chromosome 5S, genetic structure, quantitative enzyme real-time PCR expression analysis; gene dsel, located on chromosome 5L, genetic structure, quantitative enzyme real-time PCR expression analysis
Names used: dermatan sulfate epimerase; dermatan sulfate epimerase-2; DS epimerase 1; DS epimerase 2; DS-epi1; DS-epi2; DSE; DSEL